A mathematical model (Homo sapiens)

54. v54: MEK_PP + ERK_P <=> ERK_P_MEKPP
   rate = Compartment * (k52 * MEK_PP * ERK_P - kd44 * ERK_P_MEKPP)
   GO:0016310
55. v55: ERK_P_MEKPP => ERK_PP + MEK_PP
   rate = Compartment * kd55 * ERK_P_MEKPP
   EC 2.7.12.2, GO:0000187, GO:0004708
56. v56: ERK_PP + phosphatase3 <=> ERK_PP_phosphatase3
   rate = Compartment * (k56 * ERK_PP * phosphatase3 - kd56 * ERK_PP_phosphatase3)
   GO:0016311
57. v57: ERK_PP_phosphatase3 => ERK_P + phosphatase3
   rate = Compartment * kd57 * ERK_PP_phosphatase3
   GO:0016311
58. v58: phosphatase3 + ERK_P <=> ERK_P_phosphatase3
   rate = Compartment * (k58 * phosphatase3 * ERK_P - kd58 * ERK_P_phosphatase3)
   GO:0016311
59. v59: ERK_P_phosphatase3 => ERK + phosphatase3
   rate = Compartment * kd57 * ERK_P_phosphatase3
   GO:0016311
60. v60: EGFRi => EGFRidag
   rate = Compartment * k60 * EGFRi
   GO:0030163
61. v61: EGFi => EGFideg
   rate = Compartment * k61 * EGFi
   GO:0030163
62. v62: (EGF-EGFRi*)2 => (EGF_EGFRi*)*2deg
   rate = Compartment * k60 * _EGF_EGFRi__2
   GO:0030163
63. v63: (EGF_EGFRi*)2_GAP + Grb2 <=> (EGF_EGFRi*)2_GAP_Grb2
   rate = Compartment * (k16 * _EGF_EGFRi__2_GAP * Grb2 - kd63 * _EGF_EGFRi__2_GAP_Grb2)
   GO:0045184
64. v64: Sos + (EGF_EGFRi*)2_GAP_Grb2 <=> (EGF_EGFRi*)2_GAP_Grb2_Sos
   rate = Compartment * (k17 * Sos * _EGF_EGFRi__2_GAP_Grb2 - kd17 * _EGF_EGFRi__2_GAP_Grb2_Sos)
   GO:0045184
65. v65: Ras_GDP + (EGF_EGFRi*)2_GAP_Grb2_Sos <=> (EGF_EGFRi*)2_GAP_Grb2_Sos_Ras_GDP
   rate = Compartment * (k18 * Ras_GDP * _EGF_EGFRi__2_GAP_Grb2_Sos - kd18 * _EGF_EGFRi__2_GAP_Grb2_Sos_Ras_GDP)
   GO:0090630
66. v66: Ras_GTPi + (EGF_EGFRi*)2_GAP_Grb2_Sos <=> (EGF_EGFRi*)2_GAP_Grb2_Sos_Ras_GDP
   rate = Compartment * (k19 * Ras_GTPi * _EGF_EGFRi__2_GAP_Grb2_Sos - kd19 * _EGF_EGFRi__2_GAP_Grb2_Sos_Ras_GDP)
   GO:0090630
67. v67: Ras_GTPi* + (EGF_EGFRi*)2_GAP_Grb2_Sos <=> (EGF_EGFRi*)2_GAP_Grb2_Sos_Ras_GTP
   rate = Compartment * (k20 * Ras_GTPi_0 * _EGF_EGFRi__2_GAP_Grb2_Sos - kd20 * _EGF_EGFRi__2_GAP_Grb2_Sos_Ras_GTP)
   GO:0043087
68. v68: (EGF_EGFRi*)2_GAP_Grb2_Sos + Ras_GDP <=> (EGF_EGFRi*)2_GAP_Grb2_Sos_Ras_GTP
   rate = Compartment * (k21 * _EGF_EGFRi__2_GAP_Grb2_Sos * Ras_GDP - kd21 * _EGF_EGFRi__2_GAP_Grb2_Sos_Ras_GTP)
   GO:0043087
69. v69: Shc + (EGF_EGFRi*)2_GAP <=> (EGF_EGFRi*)2_GAP_SHC
   rate = Compartment * (k22 * Shc * _EGF_EGFRi__2_GAP - kd22 * _EGF_EGFRi__2_GAP_SHC)
   GO:0045184
70. v70: (EGF_EGFRi*)2_GAP_SHC <=> (EGF_EGFRi*)2_GAP_SHC*
   rate = Compartment * (k23 * _EGF_EGFRi__2_GAP_SHC - kd23 * _EGF_EGFRi__2_GAP_SHC_0)
   GO:0045184
71. v71: Grb2 + (EGF_EGFRi*)2_GAP_SHC* <=> (EGF_EGFRi*)2_GAP_SHC*_Grb2
   rate = Compartment * (k16 * Grb2 * _EGF_EGFRi__2_GAP_SHC_0 - kd24 * _EGF_EGFRi__2_GAP_SHC__Grb2)
   GO:0045184
72. v72: Sos + (EGF_EGFRi*)2_GAP_SHC*_Grb2 <=> (EGF_EGFRi*)2_GAP_SHC*_Grb2_Sos
   rate = Compartment * (k25 * Sos * _EGF_EGFRi__2_GAP_SHC__Grb2 - kd25 * _EGF_EGFRi__2_GAP_SHC__Grb2_Sos)
   GO:0045184
73. v73: Ras_GDP + (EGF_EGFRi*)2_GAP_SHC*_Grb2_Sos <=> (EGF_EGFRi*)2_GAP_SHC*_Grb2_Sos_Ras_GDP
   rate = Compartment * (k18 * Ras_GDP * _EGF_EGFRi__2_GAP_SHC__Grb2_Sos - kd18 * _EGF_EGFRi__2_GAP_SHC__Grb2_Sos_Ras_GDP)
   GO:0090630
74. v74: (EGF_EGFRi*)2_GAP_SHC*_Grb2_Sos + Ras_GTPi <=> (EGF_EGFRi*)2_GAP_SHC*_Grb2_Sos_Ras_GDP
   rate = Compartment * (k19 * _EGF_EGFRi__2_GAP_SHC__Grb2_Sos * Ras_GTPi - kd19 * _EGF_EGFRi__2_GAP_SHC__Grb2_Sos_Ras_GDP)
   GO:0090630
75. v75: Ras_GTPi + Raf <=> Raf_Ras_GTPi
   rate = Compartment * (k28 * Ras_GTPi * Raf - kd28 * Raf_Ras_GTPi)
   GO:0000185
76. v76: Ras_GTPi* + Rafi* <=> Raf_Ras_GTPi
   rate = Compartment * (k29 * Ras_GTPi_0 * Rafi - kd29 * Raf_Ras_GTPi)
   GO:0000185
77. v77: Ras_GTPi* + (EGF_EGFRi*)2_GAP_SHC*_Grb2_Sos <=> (EGF_EGFRi*)2_GAP_SHC*_Grb2_Sos_Ras_GTP
   rate = Compartment * (k20 * Ras_GTPi_0 * _EGF_EGFRi__2_GAP_SHC__Grb2_Sos - kd20 * _EGF_EGFRi__2_GAP_SHC__Grb2_Sos_Ras_GTP)
   GO:0043087
78. v78: (EGF_EGFRi*)2_GAP_SHC*_Grb2_Sos + Ras_GDP <=> (EGF_EGFRi*)2_GAP_SHC*_Grb2_Sos_Ras_GTP
   rate = Compartment * (k21 * _EGF_EGFRi__2_GAP_SHC__Grb2_Sos * Ras_GDP - kd21 * _EGF_EGFRi__2_GAP_SHC__Grb2_Sos_Ras_GTP)
   GO:0043087
79. v79: (EGF_EGFRi*)2_GAP + Shc*_Grb2_Sos <=> (EGF_EGFRi*)2_GAP_SHC*_Grb2_Sos
   rate = Compartment * (k32 * _EGF_EGFRi__2_GAP * Shc__Grb2_Sos - kd32 * _EGF_EGFRi__2_GAP_SHC__Grb2_Sos)
   GO:0045184
80. v80: (EGF_EGFRi*)2_GAP + Grb2_Sos <=> (EGF_EGFRi*)2_GAP_Grb2_Sos
   rate = Compartment * (k34 * _EGF_EGFRi__2_GAP * Grb2_Sos - kd34 * _EGF_EGFRi__2_GAP_Grb2_Sos)
   GO:0045184
81. v81: (EGF_EGFRi*)2_GAP + Shc* <=> (EGF_EGFRi*)2_GAP_SHC*
   rate = Compartment * (k37 * _EGF_EGFRi__2_GAP * Shc_0 - kd37 * _EGF_EGFRi__2_GAP_SHC_0)
   GO:0045184
82. v82: (EGF_EGFRi*)2_GAP + Shc*_Grb2 <=> (EGF_EGFRi*)2_GAP_SHC*_Grb2
   rate = Compartment * (k37 * _EGF_EGFRi__2_GAP * Shc__Grb2 - kd37 * _EGF_EGFRi__2_GAP_SHC__Grb2)
   GO:0045184
83. v83: Grb2_Sos + (EGF_EGFRi*)2_GAP_SHC* <=> (EGF_EGFRi*)2_GAP_SHC*_Grb2_Sos
   rate = Compartment * (k41 * Grb2_Sos * _EGF_EGFRi__2_GAP_SHC_0 - kd41 * _EGF_EGFRi__2_GAP_SHC__Grb2_Sos)
   GO:0045184
84. v84: Phosphatase1 + Rafi* <=> Rafi*_phosphatase1
   rate = Compartment * (k42 * Phosphatase1 * Rafi - kd42 * Rafi__phosphatase1)
   GO:0016311
85. v85: Rafi*_phosphatase1 => Raf + Phosphatase1
   rate = Compartment * kd43 * Rafi__phosphatase1
   GO:0016311
86. v86: MEK + Rafi* <=> MEK_Rafi*
   rate = Compartment * (k44 * MEK * Rafi - kd52 * MEK_Rafi)
   GO:0016310
87. v87: MEK_Rafi* => MEKi_P + Rafi*
   rate = Compartment * kd45 * MEK_Rafi
   EC 2.7.11.1, GO:0004709, GO:0000186
88. v88: Rafi* + MEKi_P <=> MEK_P_Rafi*
   rate = Compartment * (k44 * Rafi * MEKi_P - kd52 * MEK_P_Rafi)
   GO:0016310
89. v89: MEK_P_Rafi* => Rafi* + MEKi_PP
   rate = Compartment * kd47 * MEK_P_Rafi
   GO:0016310
90. v90: MEKi_PP + phosphatse2 <=> MEKi_PP_phosphatase2
   rate = Compartment * (k48 * MEKi_PP * phosphatse2 - kd48 * MEKi_PP_phosphatase2)
   GO:0016311
91. v91: MEKi_PP_phosphatase2 => MEKi_P + phosphatse2
   rate = Compartment * kd49 * MEKi_PP_phosphatase2
   GO:0016311
92. v92: phosphatse2 + MEKi_P <=> MEKi_P_phosphatase2
   rate = Compartment * (k50 * phosphatse2 * MEKi_P - kd50 * MEKi_P_phosphatase2)
   GO:0016311
93. v93: MEKi_P_phosphatase2 => MEK + phosphatse2
   rate = Compartment * kd49 * MEKi_P_phosphatase2
   GO:0016311
94. v94: ERK + MEKi_PP <=> ERKi_MEKi_PP
   rate = Compartment * (k52 * ERK * MEKi_PP - kd44 * ERKi_MEKi_PP_0)
   GO:0016310
95. v95: ERKi_MEKi_PP => ERKi_P + MEKi_PP
   rate = Compartment * kd53 * ERKi_MEKi_PP_0
   GO:0016310
96. v96: MEKi_PP + ERKi_P <=> ERKi_P_MEKi_PP
   rate = Compartment * (k52 * MEKi_PP * ERKi_P - kd44 * ERKi_P_MEKi_PP)
   GO:0016310
97. v97: ERKi_P_MEKi_PP => ERKi_PP + MEKi_PP
   rate = Compartment * kd55 * ERKi_P_MEKi_PP
   GO:0016310
98. v98: ERKi_PP + phosphatase3 <=> ERKi_PP_phosphatase3
   rate = Compartment * (k56 * ERKi_PP * phosphatase3 - kd56 * ERKi_PP_phosphatase3)
   GO:0016311
99. v99: ERKi_PP_phosphatase3 => ERKi_P + phosphatase3
   rate = Compartment * kd57 * ERKi_PP_phosphatase3
   GO:0016311
100. v100: phosphatase3 + ERKi_P <=> ERKi_P_phosphatase3
   rate = Compartment * (k58 * phosphatase3 * ERKi_P - kd58 * ERKi_P_phosphatase3)
   GO:0016311
101. v101: ERKi_P_phosphatase3 => ERK + phosphatase3
   rate = Compartment * kd57 * ERKi_P_phosphatase3
   GO:0016311
102. v102: (EGF_EGFR*)2_GAP => (EGF_EGFRi*)2_GAP
   rate = Compartment * k6 * _EGF_EGFR__2_GAP
   GO:0006897
103. v103: (EGF_EGFR*)2_GAP_SHC => (EGF_EGFRi*)2_GAP_SHC
   rate = Compartment * k6 * _EGF_EGFR__2_GAP_SHC
   GO:0006897
104. v104: (EGF_EGFR*)2_GAP_SHC* => (EGF_EGFRi*)2_GAP_SHC*
   rate = Compartment * k6 * _EGF_EGFR__2_GAP_SHC_0
   GO:0006897
105. v105: (EGF_EGFR*)2_GAP_Grb2_Sos => (EGF_EGFRi*)2_GAP_Grb2_Sos
   rate = Compartment * k6 * _EGF_EGFR__2_GAP_Grb2_Sos
   GO:0006897
106. v106: (EGF_EGFR*)2_GAP_Grb2_Sos + Prot <=> (EGF_EGFR*)2_GAP_Grb2_Sos_Prot
   rate = Compartment * (k4 * _EGF_EGFR__2_GAP_Grb2_Sos * Prot - kd4 * _EGF_EGFR__2_GAP_Grb2_Sos_Prot)
   GO:0006897
107. v107: (EGF_EGFR*)2_GAP_Grb2_Sos_Prot => Proti + (EGF_EGFRi*)2_GAP_Grb2_Sos
   rate = Compartment * kd5 * _EGF_EGFR__2_GAP_Grb2_Sos_Prot
   GO:0006897
108. v108: (EGF_EGFR*)2_GAP_Grb2_Sos_Ras_GDP => (EGF_EGFRi*)2_GAP_Grb2_Sos_Ras_GDP
   rate = Compartment * k6 * _EGF_EGFR__2_GAP_Grb2_Sos_Ras_GDP
   GO:0006897
109. v109: (EGF_EGFR*)2_GAP_Grb2_Sos_Ras_GDP + Prot <=> (EGF_EGFR*)2_GAP_Grb2_Sos_Ras_GDP_Prot
   rate = Compartment * (k4 * _EGF_EGFR__2_GAP_Grb2_Sos_Ras_GDP * Prot - kd4 * _EGF_EGFR__2_GAP_Grb2_Sos_Ras_GDP_Prot)
   GO:0006897
110. v110: (EGF_EGFR*)2_GAP_Grb2_Sos_Ras_GDP_Prot => Proti + (EGF_EGFRi*)2_GAP_Grb2_Sos_Ras_GDP
   rate = Compartment * kd5 * _EGF_EGFR__2_GAP_Grb2_Sos_Ras_GDP_Prot
   GO:0006897
111. v111: (EGF_EGFR*)2_GAP_Grb2_Sos_Ras_GTP => (EGF_EGFRi*)2_GAP_Grb2_Sos_Ras_GTP
   rate = Compartment * k6 * _EGF_EGFR__2_GAP_Grb2_Sos_Ras_GTP
   GO:0006897
112. v112: (EGF_EGFR*)2_GAP_Grb2_Sos_Ras_GTP + Prot <=> (EGF_EGFR*)2_GAP_Grb2_Sos_Ras_GTP_Prot
   rate = Compartment * (k4 * _EGF_EGFR__2_GAP_Grb2_Sos_Ras_GTP * Prot - kd4 * _EGF_EGFR__2_GAP_Grb2_Sos_Ras_GTP_Prot)
   GO:0006897
113. v113: (EGF_EGFR*)2_GAP_Grb2_Sos_Ras_GTP_Prot => Proti + (EGF_EGFRi*)2_GAP_Grb2_Sos_Ras_GTP
   rate = Compartment * kd5 * _EGF_EGFR__2_GAP_Grb2_Sos_Ras_GTP_Prot
   GO:0006897
114. v114: (EGF_EGFR*)2_GAP_SHC*_Grb2 => (EGF_EGFRi*)2_GAP_SHC*_Grb2
   rate = Compartment * k6 * _EGF_EGFR__2_GAP_SHC__Grb2
   GO:0006897
115. v115: (EGF_EGFR*)2_GAP_SHC*_Grb2 + Prot <=> (EGF_EGFR*)2_GAP_SHC*_Grb2_Prot
   rate = Compartment * (k4 * _EGF_EGFR__2_GAP_SHC__Grb2 * Prot - kd4 * _EGF_EGFR__2_GAP_SHC__Grb2_Prot_0)
   GO:0006897
116. v116: (EGF_EGFR*)2_GAP_SHC*_Grb2_Prot => Proti + (EGF_EGFRi*)2_GAP_SHC*_Grb2
   rate = Compartment * kd5 * _EGF_EGFR__2_GAP_SHC__Grb2_Prot_0
   GO:0006897
117. v117: (EGF_EGFR*)2_GAP_SHC*_Grb2_Sos => (EGF_EGFRi*)2_GAP_SHC*_Grb2_Sos
   rate = Compartment * k6 * _EGF_EGFR__2_GAP_SHC__Grb2_Sos
   GO:0006897
118. v118: (EGF_EGFR*)2_GAP_SHC*_Grb2_Sos + Prot <=> (EGF_EGFR*)2_GAP_SHC*_Grb2_Sos_Prot
   rate = Compartment * (k4 * _EGF_EGFR__2_GAP_SHC__Grb2_Sos * Prot - kd4 * _EGF_EGFR__2_GAP_SHC__Grb2_Sos_Prot_0)
   GO:0006897
119. v119: (EGF_EGFR*)2_GAP_SHC*_Grb2_Sos_Prot => Proti + (EGF_EGFRi*)2_GAP_SHC*_Grb2_Sos
   rate = Compartment * kd5 * _EGF_EGFR__2_GAP_SHC__Grb2_Sos_Prot_0
   GO:0006897
120. v120: (EGF_EGFR*)2_GAP_SHC*_Grb2_Sos_Ras_GDP => (EGF_EGFRi*)2_GAP_SHC*_Grb2_Sos_Ras_GDP
   rate = Compartment * k6 * _EGF_EGFR__2_GAP_SHC__Grb2_Sos_Ras_GDP
   GO:0006897
121. v121: (EGF_EGFR*)2_GAP_SHC*_Grb2_Sos_Ras_GDP + Prot <=> (EGF_EGFR*)2_GAP_SHC*_Grb2_Sos_Ras_GDP_Prot
   rate = Compartment * (k4 * _EGF_EGFR__2_GAP_SHC__Grb2_Sos_Ras_GDP * Prot - kd4 * _EGF_EGFR__2_GAP_SHC__Grb2_Sos_Ras_GDP_Prot_0)
   GO:0006897
122. v122: (EGF_EGFR*)2_GAP_SHC*_Grb2_Sos_Ras_GDP_Prot => Proti + (EGF_EGFRi*)2_GAP_SHC*_Grb2_Sos_Ras_GDP
   rate = Compartment * kd5 * _EGF_EGFR__2_GAP_SHC__Grb2_Sos_Ras_GDP_Prot_0
   GO:0006897
123. v123: (EGF_EGFR*)2_GAP_SHC*_Grb2_Sos_Ras_GTP => (EGF_EGFRi*)2_GAP_SHC*_Grb2_Sos_Ras_GTP
   rate = Compartment * k6 * _EGF_EGFR__2_GAP_SHC__Grb2_Sos_Ras_GTP
   GO:0006897
124. v124: (EGF_EGFR*)2_GAP_SHC*_Grb2_Sos_Ras_GTP + Prot <=> (EGF_EGFR*)2_GAP_SHC*_Grb2_Sos_Ras_GTP_Prot
   rate = Compartment * (k4 * _EGF_EGFR__2_GAP_SHC__Grb2_Sos_Ras_GTP * Prot - kd4 * _EGF_EGFR__2_GAP_SHC__Grb2_Sos_Ras_GTP_Prot_0)
   GO:0006897
125. v125: (EGF_EGFR*)2_GAP_SHC*_Grb2_Sos_Ras_GTP_Prot => (EGF_EGFRi*)2_GAP_SHC*_Grb2_Sos_Ras_GTP + Proti
   rate = Compartment * kd5 * _EGF_EGFR__2_GAP_SHC__Grb2_Sos_Ras_GTP_Prot_0
   GO:0006897
126. v126: ERK_PP + (EGF_EGFR*)2_GAP_Grb2_Sos <=> (EGF_EGFR*)2_GAP_Grb2_Sos_ERK_PP
   rate = Compartment * (k126 * ERK_PP * _EGF_EGFR__2_GAP_Grb2_Sos - kd126 * _EGF_EGFR__2_GAP_Grb2_Sos_ERK_PP)
   GO:0005515
127. v127: ERKi_PP + (EGF_EGFRi*)2_GAP_Grb2_Sos <=> (EGF_EGFRi*)2_GAP_Grb2_Sos_ERKi_PP
   rate = Compartment * (k126 * ERKi_PP * _EGF_EGFRi__2_GAP_Grb2_Sos - kd126 * _EGF_EGFRi__2_GAP_Grb2_Sos_ERKi_PP)
   GO:0005515
128. v128: ERK_PP + (EGF_EGFR*)2_GAP_SHC*_Grb2_Sos <=> (EGF_EGFR*)2_GAP_SHC*_Grb2_Sos_ERK_PP
   rate = Compartment * (k126 * ERK_PP * _EGF_EGFR__2_GAP_SHC__Grb2_Sos - kd126 * _EGF_EGFR__2_GAP_SHC__Grb2_Sos_ERK_PP)
   GO:0005515
129. v129: ERKi_PP + (EGF_EGFRi*)2_GAP_SHC*_Grb2_Sos <=> (EGF_EGFRi*)2_GAP_SHC*_Grb2_Sos_ERKi_PP
   rate = Compartment * (k126 * ERKi_PP * _EGF_EGFRi__2_GAP_SHC__Grb2_Sos - kd126 * _EGF_EGFRi__2_GAP_SHC__Grb2_Sos_ERKi_PP)
   GO:0005515
130. v130: ERK_PP + Sos <=> Sos_ERK_PP
   rate = Compartment * (k126 * ERK_PP * Sos - kd126 * Sos_ERK_PP)
   GO:0005515
131. v131: ERKi_PP + Sos <=> Sos_ERKi_PP
   rate = Compartment * (k126 * ERKi_PP * Sos - kd126 * Sos_ERKi_PP)
   GO:0005515
132. v132: (EGF_EGFRi*)2_GAP => (EGF_EGFRi*)*2deg
   rate = Compartment * k60 * _EGF_EGFRi__2_GAP
   GO:0030163
133. v133: (EGF_EGFRi*)2_GAP_Grb2 => (EGF_EGFRi*)*2deg
   rate = Compartment * k60 * _EGF_EGFRi__2_GAP_Grb2
   GO:0030163
134. v134: (EGF_EGFRi*)2_GAP_Grb2_Sos => (EGF_EGFRi*)*2deg
   rate = Compartment * k60 * _EGF_EGFRi__2_GAP_Grb2_Sos
   GO:0030163
135. v135: (EGF_EGFRi*)2_GAP_Grb2_Sos_Ras_GDP => (EGF_EGFRi*)*2deg
   rate = Compartment * k60 * _EGF_EGFRi__2_GAP_Grb2_Sos_Ras_GDP
   GO:0030163
136. v136: (EGF_EGFRi*)2_GAP_Grb2_Sos_Ras_GTP => (EGF_EGFRi*)*2deg
   rate = Compartment * k60 * _EGF_EGFRi__2_GAP_Grb2_Sos_Ras_GTP
   GO:0030163
137. v137: (EGF_EGFRi*)2_GAP_SHC => (EGF_EGFRi*)*2deg
   rate = Compartment * k60 * _EGF_EGFRi__2_GAP_SHC
   GO:0030163
138. v138: (EGF_EGFRi*)2_GAP_SHC* => (EGF_EGFRi*)*2deg
   rate = Compartment * k60 * _EGF_EGFRi__2_GAP_SHC_0
   GO:0030163
139. v139: (EGF_EGFRi*)2_GAP_SHC*_Grb2 => (EGF_EGFRi*)*2deg
   rate = Compartment * k60 * _EGF_EGFRi__2_GAP_SHC__Grb2
   GO:0030163
140. v140: (EGF_EGFRi*)2_GAP_SHC*_Grb2_Sos => (EGF_EGFRi*)*2deg
   rate = Compartment * k60 * _EGF_EGFRi__2_GAP_SHC__Grb2_Sos
   GO:0030163
141. v141: (EGF_EGFRi*)2_GAP_SHC*_Grb2_Sos_Ras_GDP => (EGF_EGFRi*)*2deg
   rate = Compartment * k60 * _EGF_EGFRi__2_GAP_SHC__Grb2_Sos_Ras_GDP
   GO:0030163
142. v142: (EGF_EGFRi*)2_GAP_SHC*_Grb2_Sos_Ras_GTP => (EGF_EGFRi*)*2deg
   rate = Compartment * k60 * _EGF_EGFRi__2_GAP_SHC__Grb2_Sos_Ras_GTP
   GO:0030163
143. v143: ERK_PP + (EGF_EGFR*)2_GAP_Grb2_Sos deg <=> (EGF_EGFR*)2_GAP_Grb2_Sos_ERK_PP
   rate = Compartment * (k127 * ERK_PP * _EGF_EGFR__2_GAP_Grb2_Sos_deg - kd127 * _EGF_EGFR__2_GAP_Grb2_Sos_ERK_PP)
   GO:0030163, GO:0043624
144. v144: ERK_PP + (EGF_EGFR*)2_GAP_Grb2_Sos deg <=> (EGF_EGFR*)2_GAP_SHC*_Grb2_Sos_ERK_PP
   rate = Compartment * (k127 * ERK_PP * _EGF_EGFR__2_GAP_Grb2_Sos_deg - kd127 * _EGF_EGFR__2_GAP_SHC__Grb2_Sos_ERK_PP)
   GO:0030163, GO:0045727
145. v145: ERK_PP + Sosi <=> Sos_ERK_PP
   rate = Compartment * (k127 * ERK_PP * Sosi - kd127 * Sos_ERK_PP)
   GO:0043624
146. v146: ERKi_PP + (EGF_EGFRi*)2_GAP_Grb2_Sos deg <=> (EGF_EGFRi*)2_GAP_Grb2_Sos_ERKi_PP
   rate = Compartment * (k127 * ERKi_PP * _EGF_EGFRi__2_GAP_Grb2_Sos_deg - kd127 * _EGF_EGFRi__2_GAP_Grb2_Sos_ERKi_PP)
   GO:0043624, GO:0030163
147. v147: ERKi_PP + (EGF_EGFRi*)2_GAP_Grb2_Sos deg <=> (EGF_EGFRi*)2_GAP_SHC*_Grb2_Sos_ERKi_PP
   rate = Compartment * (k127 * ERKi_PP * _EGF_EGFRi__2_GAP_Grb2_Sos_deg - kd127 * _EGF_EGFRi__2_GAP_SHC__Grb2_Sos_ERKi_PP)
   GO:0043624, GO:0030163
148. v148: ERKi_PP + Sosi <=> Sos_ERKi_PP
   rate = Compartment * (k127 * ERKi_PP * Sosi - kd127 * Sos_ERKi_PP)
   GO:0043624

Functions
- Constant_flux__irreversible_0(v) = v
- function_for_v1_1(EGF, EGFR, EGF_EGFR, k1, kd1) = k1 * EGF * EGFR - kd1 * EGF_EGFR

Parameters
k1 = 3e+07; kd1 = 0.00384; k2 = 1.66e-05; kd2 = 0.1; k3 = 1; kd3 = 0.01; k4 = 1.73e-07; kd4 = 0.00166; kd5 = 0.0146; k6 = 0.0005; kd6 = 0.005; k8 = 1.66e-06
kd8 = 0.2; k10b = 0.0543; kd10 = 0.011; k13 = 2.17; k15 = 10000; k16 = 1.66e-05; k17 = 1.66e-05; kd17 = 0.06; k18 = 2.5e-05; kd18 = 1.3; k19 = 1.66e-07; kd19 = 0.5
k20 = 3.5e-06; kd20 = 0.4; k21 = 3.66e-07; kd21 = 0.023; k22 = 3.5e-05; kd22 = 0.1; k23 = 6; kd23 = 0.06; kd24 = 0.55; k25 = 1.66e-05; kd25 = 0.0214; k28 = 1.66e-06
kd28 = 0.0053; k29 = 1.17e-06; kd29 = 1; k32 = 4e-07; kd32 = 0.1; k33 = 3.5e-05; kd33 = 0.2; k34 = 7.5e-06; kd34 = 0.03; k35 = 7.5e-06; kd35 = 0.0015; k36 = 0.005
kd36 = 0; k37 = 1.5e-06; kd37 = 0.3; k40 = 5e-05; kd40 = 0.064; k41 = 5e-05; kd41 = 0.0429; k42 = 0.000118; kd42 = 0.2; kd43 = 1; k44 = 1.95e-05; kd44 = 0.0183
kd45 = 3.5; kd47 = 2.9; k48 = 2.38e-05; kd48 = 0.8; kd49 = 0.0568; k50 = 4.5e-07; kd50 = 0.5; k52 = 8.91e-05; kd52 = 0.033; kd53 = 16; kd55 = 5.7; k56 = 2.35e-05
kd56 = 0.6; kd57 = 0.246; k58 = 8.33e-06; kd58 = 0.5; k60 = 0.0055; k61 = 0.00067; kd63 = 0.275; k126 = 1.66e-07; kd126 = 2; k127 = 0; kd127 = 0.0001

This is Hornberg2005 - MAPKsignalling (BioModels BIOMD0000000667).

Organism: Homo sapiens
Publication: PMID 16007170
Annotated as: GO:0043408

Hornberg2005 - MAPKsignalling
Large model of the ERK signalling network. Results from this model were used to generate a simplified version of the network.
This model is described in the article:
Control of MAPK signalling: from complexity to what really matters.
Hornberg JJ, Binder B, Bruggeman FJ, Schoeberl B, Heinrich R, Westerhoff HV.
Oncogene 2005 Aug; 24(36): 5533-5542
Abstract:
Oncogenesis results from changes in kinetics or in abundance of proteins in signal transduction networks. Recently, it was shown that control of signalling cannot reside in a single gene product, and might well be dispersed over many components. Which of the reactions in these complex networks are most important, and how can the existing molecular information be used to understand why particular genes are oncogenes whereas others are not? We implement a new method to help address such questions. We apply control analysis to a detailed kinetic model of the epidermal growth factor-induced mitogen-activated protein kinase network. We determine the control of each reaction with respect to three biologically relevant characteristics of the output of this network: the amplitude, duration and integrated output of the transient phosphorylation of extracellular signal-regulated kinase (ERK). We confirm that control is distributed, but far from randomly: a small proportion of reactions substantially control signalling. In particular, the activity of Raf is in control of all characteristics of the transient profile of ERK phosphorylation, which may clarify why Raf is an oncogene. Most reactions that really matter for one signalling characteristic are also important for the other characteristics. Our analysis also predicts the effects of mutations and changes in gene expression. (part 2 of 2)